RPL35 (ribosomal protein L35)
Signalling relations curated in SPIKE. Organism: Homo sapiens.

Member of: Ribosomal proteins (family); 60S ribosomal complex (complex)
Interacts with: MAP3K1 (Y2H) [PMID 14743216, 17145710]; MAP3K14 (Y2H) [PMID 14743216, 17145710]; MAGEB2 (Y2H) [PMID 17145710]; CNBP (Y2H) [PMID 17145710]; PSTPIP1 (Y2H) [PMID 17145710, 17353931]; CDC42BPB (Y2H) [PMID 17145710]; TRAF6 (Y2H) [PMID 17145710]; VHL (Y2H) [PMID 17145710]; EIF1B (Y2H) [PMID 17145710]